EC 5.3.3.12: L-dopachrome isomerase (BRENDA) (part 1 of 2)
Reaction: L-Dopachrome = 5,6-Dihydroxyindole-2-carboxylate
Class: Isomerases > Intramolecular oxidoreductases > Transposing C=C bonds
Synonyms: brown (b) locus protein, D-dopachrome tautomerase, DCF, DCT, DDT, dopachrome conversion factor, dopachrome delta-isomerase, dopachrome DELTA7-DELTA2-isomerase, dopachrome oxidoreductase, dopachrome tautomerase, dopachrome-rearranging enzyme, isomerase, dopachrome DELTA-, L-dopachchrome-methyl ester tautomerase, macrophage inhibitory factor, Macrophage migration inhibitory factor, macrophage migration-inhibitory factor, MIF, SLATY locus protein, TRP-2, TRP2, tyrosine-related protein 2
KEGG pathways: Tyrosine metabolism
MetaCyc pathways: eumelanin biosynthesis

Pawelek, J.M. Dopachrome conversion factor functions as an isomerase (1990), Biochem. Biophys. Res. Commun., 166, 1328-1333.
Organisms: Mus musculus
Natural substrates and products: dopachrome -> ? (melanin biosynthesis)
Substrates and products: dopachrome -> 5,6-dihydroxyindole-2-carboxylate
Source tissue: melanoma cell (Cloudman mouse melanoma cells)

Aroca, P.; Garcia-Borron, J.C.; Solano, F.; Lozano, J.A. Regulation of mammalian melanogenesis I: partial purification and characterization of a dopachrome converting factor: dopachrome tautomerase (1990), Biochim. Biophys. Acta, 1035, 266-275.
Organisms: Mus musculus
Substrates and products: dopachrome -> 5,6-dihydroxyindole-2-carboxylate
Inhibitors (-): indole; unaffected by metal chelators; tryptophan
Ki: 2 mM for tryptophan
KM: 0.1 mM for dopachrome (pH 6.0, 30°C)
Localisation: cytosol; melanosome (preferentially associated to, but also found in microsomal and cytosolic fractions); microsome
Source tissue: melanoma cell
Subunits: x * 46000, SDS-PAGE
Molecular weight: 46000 Da (x * 46000, SDS-PAGE); 300000 Da (gel filtration)
Temperature optimum: 30 °C (assay at)
Purification: partial

Winder, A.J.; Wittbjer, A.; Odh, G.; Rosengren, E.; Rorsman, H. The mouse brown (b) locus protein functions as a dopachrome tautomerase (1994), Pigment Cell Res., 7, 305-310.
Organisms: Mus musculus
Substrates and products: dopachrome -> 5,6-dihydroxyindole-2-carboxylate
Source tissue: fibroblast

Solano, F.; Martinez-Liarte, J.H.; Jimenez-Cervantes, C.; Garcia-Borron, J.C.; Lozano, J.A. Dopachrome tautomerase is a zinc-containing enzyme (1994), Biochem. Biophys. Res. Commun., 204, 1243-1250.
Organisms: Mus musculus
Natural substrates and products: dopachrome -> ? (melanin biosynthesis)
Substrates and products: dopachrome -> 5,6-dihydroxyindole-2-carboxylate
Metals and ions: Zinc (zinc protein, two metal-binding sites)
Source tissue: melanoma cell (B16/F10)

Palumbo, A.; d'Ischia, M.; Misuraca, G.; De Martino, L.; Prota, G. A new dopachrome-rearranging enzyme from the ejected ink of the cuttlefish Sepia officinalis (1994), Biochem. J., 299, 839-844.
Organisms: Sepia officinalis
Substrates and products: dopachrome -> 5,6-dihydroxyindole-2-carboxylate (highly stereospecific for L-dopachrome); dopachrome -> 5,6-dihydroxyindole-2-carboxylate (not: D-isomer); L-alpha-methyldopachrome -> 5,6-dihydroxy-2-methyl-2,3-dihydro-1H-indole-2-carboxylic acid; no substrate: L-dopachrome methyl ester, dopaminochrome, adrenochrome
Inhibitors (-): L-mimosine; tropolone
KM: 1 mM for dopachrome (27°C, pH 6.8)
Source tissue: ink (ejected)
Subunits: x * 85000, SDS-PAGE
Molecular weight: 85000 Da (x * 85000, SDS-PAGE)
pH optimum: 6.8
pH range: 4.8-8.2 (pH 4.8: about 40% of maximum activity, pH 8.2: about 55% of maximum activity)

Chakraborty, A.K.; Orlow, S.J.; Pawelek, J.M. Evidence that dopachrome tautomerase is a ferrous iron-binding glycoprotein (1992), FEBS Lett., 302, 126-128.
Organisms: Mus musculus
Substrates and products: dopachrome -> 5,6-dihydroxyindole-2-carboxylate
Metals and ions: Iron (metal-containing enzyme, possibly with iron at its catalytic center); metal-containing enzyme, possibly with iron at its catalytic center
Inhibitors (-): 1,10-phenanthroline; 2,2'-dipyridyl; 2,3-Dihydroxybenzoic acid
Localisation: membrane
Source tissue: melanoma cell (Cloudman mouse melanoma cells (S91))
Post-translational modification: glycoprotein

Tsukamoto, K.; Jackson, I.J.; Urabe, K.; Montague, P.M.; Hearing, V.J. A second tyrosine-related protein, TRP-2, is a melanogenic enzyme termed DOPAchrome tautomerase (1992), EMBO J., 11, 519-526.
Organisms: Mus musculus
Substrates and products: dopachrome -> 5,6-dihydroxyindole-2-carboxylate
Purification: immuno-affinity purification

Palumbo, A.; Solano, F.; Misuraca, G.; Aroca, P.; Borron, J.C.G.; Lozano, J.A.; Prota, G. Comparative action of dopachrome tautomerase and metal ions on the rearragement of dopachrome (1991), Biochim. Biophys. Acta, 1115, 1-5.
Organisms: Mus musculus
Substrates and products: dopachrome -> 5,6-dihydroxyindole-2-carboxylate (highly stereospecific for L-dopachrome)
Source tissue: melanoma cell (B16)
pH optimum: 6.8

Solano, F.; Jimenez-Cervantes, C.; Martinez-Liarte, J.H.; Garcia-Borron, J.C.; Jara, J.R.; Lozano, J.A. Molecular mechanism for catalysis by a new zinc-enzyme, dopachrome tautomerase (1996), Biochem. J., 313, 447-453.
Organisms: Mus musculus
Reaction and mechanism: L-dopachrome = 5,6-dihydroxyindole-2-carboxylate (mechanism)
Metals and ions: Zinc (1.5 zinc atoms per protein molecule)
Inhibitors (-): 1,10-phenanthroline; CN-
Source tissue: melanoma cell (B16)

Udono, T.; Takahashi, K.; Yasumoto, K.; Yoshizawa, M.; Takeda, K.; Abe, T.; Tamai, M.; Shibahara, S. Expression of tyrosinase-related protein 2/DOPAchrome tautomerase in the retinoblastoma (2001), Exp. Eye Res., 72, 225-234.
Organisms: Homo sapiens
Source tissue: melanoma cell (of neural crest origin); retina (retinal pigment epithelium); retinoblastoma cell (cell line Y79)
Application: medicine (use of enzyme as an early differentiation marker for melanoblasts and retinal pigment epithelium)

Pisarra, P.; Lupetti, R.; Palumbo, A.; Napolitano, A.; Prota, G.; Parmiani, G.; Anichini, A.; Sensi, M. Human melanocytes and melanomas express novel mRNA isoforms of the tyrosinase-related protein-2/DOPAchrome tautomerase gene: molecular and functional characterization (2000), J. Invest. Dermatol., 115, 48-56.
Organisms: Homo sapiens
Protein: different isoforms of enzyme
Natural substrates and products: isoforms of enzyme may play a part in the normal pathway of melamin biosynthesis
Source tissue: melanoma cell

Rosengren, E.; Rorsman, H. Reducing compounds initiate the TRP2-catalyzed conversion of L-dopachrome to DHICA (1998), Melanoma Res., 8, 469-470.
Organisms: Mus musculus
Activators (+): L-ascorbic acid (enzyme activity depends on the presence of a reducing compound to a final concentration of 0.1mM); L-cysteine (enzyme activity depends on the presence of a reducing compound to a final concentration of 0.1mM); no stimulation by D-dopachrome; N-acetyl-L-cysteine (enzyme activity depends on the presence of a reducing compound to a final concentration of 0.1mM)
Localisation: membrane
Source tissue: melanoma cell (B16 melanoma)

Suzuki, H.; Takahashi, K.; Yasumoto, K.I.; Amae, S.; Yoshizawa, M.; Fuse, N.; Shibahara, S. Role of neurofibromin in modulation of expression of the tyrosinase-related protein 2 gene (1998), J. Biochem., 124, 992-998.
Organisms: Homo sapiens
Natural substrates and products: role of enzyme in cytoprotection by preventing the production of atoxic melanin precursor, 5,6-dihydroxyindole

Furumura, M.; Solano, F.; Matsunaga, N.; Sakai, C.; Spritz, R.A.; Hearing, V.J. Metal ligand-binding specificities of the tyrosinase-related proteins (1998), Biochem. Biophys. Res. Commun., 242, 579-585.
Organisms: Mus musculus
Metals and ions: Iron (enzyme binds small amounts); not: copper; Zinc (required)
Inhibitors (-): EDTA (Zn2+ restores activity)
Source tissue: melanoma cell (melan-a, melan-b, melan-c melanocytes)

Pennock, J.L.; Behnke, J.M.; Bickle, Q.D.; Devaney, E.; Grencis, R.K.; Isaac, R.E.; Joshua, G.W.; Selkirk, M.E.; Zhang, Y.; Meyer, D.J. Rapid purification and characterization of L-dopachrome-methyl ester tautomerase (macrophage-migration-inhibitory factor) from Trichinella spiralis, Trichuris muris and Brugia pahangi (1998), Biochem. J., 335, 495-498.
Organisms: Brugia pahangi, Trichuris muris, Homo sapiens, no activity in Caenorhabditis elegans, no activity in Heligmosomoides polygyrus, no activity in Hymenolepis diminuta, no activity in Nippostrongylus brasiliensis, no activity in Schistosoma haematobium, no activity in Schistosoma japonicum, no activity in Schistosoma mansoni, Trichinella spiralis
Protein: adult [Brugia pahangi, Trichuris muris]
Inhibitors (-): haematin (50% inhibition at 0.015 mM) [Brugia pahangi, Trichinella spiralis]; haematin (50% inhibition at 0.0002 mM) [Homo sapiens]; haematin (50% inhibition at 0.0026 mM) [Trichuris muris]
Source tissue: larva (stage 4) [Trichinella spiralis]
Application: medicine (different sensitivity to inhibition by haematin) [Homo sapiens, Trichinella spiralis, Brugia pahangi, Trichuris muris]

Pak, B.J.; Lee, J.; Thai, B.L.; Fuchs, S.Y.; Shaked, Y.; Ronai, Z.; Kerbel, R.S.; Ben-David, Y. Radiation resistance of human melanoma analysed by retroviral insertional mutagenesis reveals a possible role for dopachrome tautomerase (2004), Oncogene, 23, 30-38.
Organisms: Homo sapiens
Natural substrates and products: existence of a common mechanism underlying radio- and chemoresistance, which is mediated by the enzyme
Source tissue: melanoma cell (WM35 cell line)
Application: medicine (levels of enzyme correlate with relative levels of radioresistance and resistance to UV(B) treatment)

Costin, G.E.; Valencia, J.C.; Wakamatsu, K.; Ito, S.; Solano, F.; Milac, A.L.; Vieira, W.D.; Yamaguchi, Y.; Rouzaud, F.; et al. Mutations in dopachrome tautomerase (Dct) affect eumelanin/pheomelanin synthesis, but do not affect intracellular trafficking of the mutant protein (2005), Biochem. J., 391, 249-259.
Organisms: Mus musculus
Protein: newborn congenic C57BL/6J non-agouti black mice
Source tissue: melanocyte; skin
Variants: G486R (slaty light mutation, 28fold reduction in enzyme activity, sliding of transmembrane domain towards N-terminus of protein thus interfering with the active site. Increase in pheomelanin and reduction in eumelanin produced by melanocytes in culture); R194Q (slaty mutation, 3fold reduction in enzyme activity compared to wild-type. Increase in pheomelanin and reduction in eumelanin produced by melanocytes in culture)

Guyonneau, L.; Murisier, F.; Rossier, A.; Moulin, A.; Beermann, F. Melanocytes and pigmentation are affected in dopachrome tautomerase knockout mice (2004), Mol. Cell. Biol., 24, 3396-3403.
Organisms: Mus musculus
Variants: enzyme knockout mutant, animals are viable and do not show any abnormalities in skin, retinal pigment epithelium, or brain. Animals show a diluted coat colour phenotype due to reduced melanin content in hair. Primary melanocytes from knockout animals are viable in culture and show a normal distribution of tyrosinase and tyrosinase-related protein 1

Jiao, Z.; Zhang, Z.G.; Hornyak, T.J.; Hozeska, A.; Zhang, R.L.; Wang, Y.; Wang, L.; Roberts, C.; Strickland, F.M.; Chopp, M. Dopachrome tautomerase (Dct) regulates neural progenitor cell proliferation (2006), Dev. Biol., 296, 396-408.
Organisms: Mus musculus
Protein: recombinant enzyme Dct-lacZ fusion protein
Source tissue: brain (measuring of the spatial and temporal pattern of enzyme expression in vivo during neocortical neurogenesis. Enzyme is expressed in all layers of the dorsal telencephalon in E10.5. At E15.5 and E17.5, expression is primarily localized to the ventricular zone. Blocking endogenous enzyme by RNAi decreases proliferation of embryoic cortical neural progenitor cells. In adult brain, strong expression is observed in rostral migratory stream and septum. Overexpression of enzyme in subventricular zone cells of adult mice significantly increases the number of cells, whereas silencing Dct enzyme by RNAi decreases the cell number); neural progenitor cell (blocking endogenous enzyme by RNAi decreases proliferation of embryoic cortical neural progenitor cells); rostral migratory stream (strong expression in adult); septum pellucidum (strong expression in adult); subventricular zone (overexpression of enzyme in subventricular zone cells of adult mice significantly increases the number of cells, whereas silencing Dct enzyme by RNAi decreases the cell number); telencephalon (enzyme is expressed in all layers of the dorsal telencephalon in E10.5); ventricular zone (at E15.5 and E17.5, enzyme expression is primarily localized to the ventricular zone)

Michard, Q.; Commo, S.; Belaidi, J.P.; Alleaume, A.M.; Michelet, J.F.; Daronnat, E.; Eilstein, J.; Duche, D.; Marrot, L.; Bernard, B.A. TRP-2 specifically decreases WM35 cell sensitivity to oxidative stress (2008), Free Radic. Biol. Med., 44, 1023-1031.
Organisms: Homo sapiens
Substrates and products: WM35-wild-type and WM35-C2 cells, containing overexpressed TRP-2 enzyme are incubated with various H2O2 concentrations to determine the survival rate. TRP-2 reduces oxidative stress-induced toxicity of WM35-C2 cells compared to the wild-type cells, at 300 microM H2O2 30% decrease of cell sensitivity. TRP-2 protects genomic DNA from oxidative stress damage: in wild-type WM35 cells the damaging effect on DNA is visible at 50 microM H2O2. WM35 cells containing the overexpressed TRP-2 show DNA damage after treatment with 100 microM H2O2. The overexpression of TRP-2 in HEK-293 cells shows no improvement of the cell sensitivity to oxidative stress
Cloning: overexpressed in WM35 melanoma cell line as model system, endogenously expressing low levels of TRP-2. TRP-2 specifically decreases WM35 cell sensitivity to oxidative stress. Overexpreesion of enzyme in HEK-293 cells has no influence on cell sensitivity to oxidative stress
Names used: dopachrome tautomerase (melanogenic enzyme); TRP-2 (melanogenic enzyme)

Hiyoshi, M.; Konishi, H.; Uemura, H.; Matsuzaki, H.; Tsukamoto, H.; Sugimoto, R.; Takeda, H.; Dakeshita, S.; Kitayama, A.; Takami, H.; Sawachika, F.; Kido, H.; Arisawa, K. D-Dopachrome tautomerase is a candidate for key proteins to protect the rat liver damaged by carbon tetrachloride (2009), Toxicology, 255, 6-14.
Organisms: Rattus norvegicus
Protein: Ddt (P80254) (male Wistar rats)
Function: physiological function (increase in D-dopachrome tautomerase is a response to liver damage, accelerates melanin biosynthesis and protects the liver from oxidative stress induced by CCl4, overview)
Expression: up-regulated (carbon tetrachloride treatment of livers lead to a 12fold increased expression level of dopachrome tautomerase in male rats, proteomic analysis, overview. The increase in DDT is a response to liver damage, accelerates melanin biosynthesis and protects the liver from oxidative stress induced by CCl4)
Source tissue: liver
Names used: D-dopachrome tautomerase; DDT

Cross, J.V.; Rady, J.M.; Foss, F.W.; Lyons, C.E.; Macdonald, T.L.; Templeton, D.J. Nutrient isothiocyanates covalently modify and inhibit the inflammatory cytokine macrophage migration inhibitory factor (MIF) (2009), Biochem. J., 423, 315-321.
Organisms: Homo sapiens
Natural substrates and products: MIF is a 12 kDa protein with an enzymatic keto-enol tautomerase activityMIF is a homotrimeric multifunctional proinflammatory cytokine. Binding of MIF to its receptor, CD74, overview
Substrates and products: L-3,4-dihydroxyphenylalanine methyl ester <=> methyl 3-(3,4-dioxocyclohexa-1,5-dien-1-yl)-L-alaninate (i.e. L-3,4-dihydroxyphenylalanine methyl ester hydrochloride, the catalytic residue is N-terminal Pro1)
Inhibitors (-): Isothiocyanate (inhibits tautomerase activity of MIF. Modification and inhibition of MIF is not involved in the induction of phase 2 gene expression in response to isothiocyanate treatment); phenethylisothiocyanate (inhibits tautomerase activity of MIF); sulforaphane (inhibits tautomerase activity of MIF)
IC50: 0.001-0.002 mM for sulforaphane; 0.005-0.006 mM for phenethylisothiocyanate
Variants: preparation of biotin-isothiocyanate-labeled enzyme, proteomic screening in recombinant HeLa cells and identification of the modification site by mass spectrometry
Cloning: recombinant expression of MIF in HeLa cells and in Escherichia coli strain BL21(DE3)
Names used: D-dopachrome tautomerase; Macrophage migration inhibitory factor; MIF

Ouertatani-Sakouhi, H.; El-Turk, F.; Fauvet, B.; Roger, T.; Le Roy, D.; Karpinar, D.P.; Leng, L.; Bucala, R.; Zweckstetter, M.; Calandra, T.; Lashuel, H.A. A new class of isothiocyanate-based irreversible inhibitors of macrophage migration inhibitory factor (2009), Biochemistry, 48, 9858-9870.
Organisms: Homo sapiens
Natural substrates and products: MIF is a homotrimeric multifunctional proinflammatory cytokine. Binding of MIF to its receptor, CD74, overview
Substrates and products: L-3,4-dihydroxyphenylalanine methyl ester <=> methyl 3-(3,4-dioxocyclohexa-1,5-dien-1-yl)-L-alaninate (the catalytic residue is N-terminal Pro1)
Inhibitors (-): 2-piperidinoethyl isothiocyanate; allyl isothiocyamate; Benzyl isothiocyanate (specific inhibition of MIF tautomerase activity is mediated by selective modification of the N-terminal proline); ethyl isothiocyanate; methallyl isothiocyanate; design and synthesis of irreversible isothiocyanate-based inhibitors of MIF, inhibitory potencies and inhibition mechanism, overview
IC50: 0.0008 mM for Benzyl isothiocyanate; 0.0014 mM for methallyl isothiocyanate; 0.0031 mM for 2-piperidinoethyl isothiocyanate; 0.0037 mM for allyl isothiocyamate; 0.0111 mM for ethyl isothiocyanate
Function: malfunction (MIF is implicated in the pathogenesis of several inflammatory and autoimmune diseases); physiological function (MIF is involved in diverse biological processes, e.g. MIF glucocorticoid overriding activity, endotoxin lipopolysaccharide-induced TNF production, MIF-mediated stimulation of ERK1/2 MAP kinase and proliferation of serum-starved cells, MIF-mediated upregulation of arachidonic acid in macrophages, and Cox-2 activation)
Variants: modification of Pro1, e.g. via isothiocyanate inhibitors, alters the tertiary, but not the secondary or quaternary, structure of the trimer without affecting its thermodynamic stability, overview
Subunits: trimer (trimer formation is required for MIF tautomerase activity, trimer three-dimensional structure and tautomerase active site structure. The subunit interface is not as hydrophobic as the interior of the monomer, however, there is a hydrophobic patch on the surface involving residues Y36, Y95, W108, and F113, MALDI-TOF and analytical gel filtration analysis, overview)
Cloning: expression in Escherichia coli strain BL21(DE3)
Purification: recombinant MIF from Escherichia coli strain BL21(DE3) by anion exchange chromatography and gel filtration
Application: drug development (the tautomerase activity of MIF is a target for inhibitor development, overview)
Names used: D-dopachrome tautomerase; Macrophage migration inhibitory factor; MIF

Garai, J.; Lorand, T. Macrophage migration inhibitory factor (MIF) tautomerase inhibitors as potential novel anti-inflammatory agents: current developments (2009), Curr. Med. Chem., 16, 1091-1114.
Organisms: Homo sapiens
Natural substrates and products: the MIF protein is multifunctional, exhibiting besides its L-dopachrome tautomerase activity, e.g. also phenylpyruvate tautomerase activity, EC 5.3.2.1, and thioredoxin-like function, or its cytokine function, overview
Substrates and products: L-dopachrome -> 5,6-dihydroxyindole-2-carboxylic acid (i.e. 2-carboxy-2,3-dihydroindole-5,6-quinone, the enzyme is strictly specific for the L-enantiomer. The N-terminal Pro is crucial for tautomerase activity)
Inhibitors (-): 2-oxo-4-phenyl-3-butynoate (a potent site-directed irreversible inhibitor of the phenyl pyruvate tautomerase activity); 3,6-dihydroxy-1-methyl-5-oxo-3,5-dihydro-2H-indolium (a dopachrome derivative, 98% inhibition at 0.5 mM, mechanism of action, overview); 3,6-dihydroxy-2-methyl-2,3-dihydro-5H-indol-5-one (a dopachrome derivative, 92% inhibition at 0.5 mM, mechanism of action, overview); 3,6-dihydroxy-5-oxo-3,5-dihydro-2H-indole-2-carboxylic acid (a dopachrome derivative, complete inhibition at 0.5 mM, mechanism of action, overview); 6-hydroxy-2-methyl-5-oxo-3,5-dihydro-2H-indole-2-carboxylic acid (a dopachrome derivative, 35% inhibition at 0.5 mM, mechanism of action, overview; a dopachrome derivative, L-derivative, 29% inhibition at 0.5 mM, mechanism of action, overview); methyl 6-hydroxy-2-methyl-5-oxo-3,5-dihydro-2H-indole-2-carboxylate (a dopachrome derivative, 34% inhibition at 0.5 mM, mechanism of action, overview; a dopachrome derivative, 45% inhibition at 0.5 mM, mechanism of action, overview); there exist several classes of inhibitors that are active against MIF tautomerase activity, overview
Function: malfunction (MIF expression contributes to cell proliferation, invasiveness and neo-angiogenesis of neuroblastoma, gastric, hepatocellular, bladder, and breast carcinomas. MIF takes part in the pathogenesis of Alzheimer's disease and multiple sklerosis); physiological function (MIF plays an essential role in both, innate and adaptive immune response. It is implicated in tumor growth and angiogenesis, an exerts an antagonistic effect against glucocorticoid immunosuppressive action, and shows glucorticoid overriding activity)
Expression: up-regulated (MIF expression is upregulated by cytokines, TNF-alpha and interleukin-I, and by bacterial endotoxins, such as lipopolysaccharides, and exotoxins)
Source tissue: endothelial cell; eosinophil; macrophage; pituitary gland (corticotrop cells)
Subunits: trimer (the tertiary structure is stabilized by hydrogen bonds and a hydrophobic core, three beta-sheets and six alpha-helices surround a traversing channel with dominant positive charge in the middle of the trimer, structure, overview. The enzyme contains a Cys-Xaa-Xaa-Cys motif required for oxido-reductase activity and MIF-like activities like glucorticoid overriding and cell proliferation)
Names used: D-dopachrome tautomerase; DDT; Macrophage migration inhibitory factor; MIF

Jiang, S.; Liu, X.M.; Dai, X.; Zhou, Q.; Lei, T.C.; Beermann, F.; Wakamatsu, K.; Xu, S.Z. Regulation of DHICA-mediated antioxidation by dopachrome tautomerase: implication for skin photoprotection against UVA radiation (2010), Free Radic. Biol. Med., 48, 1144-1151.
Organisms: Mus musculus, Mus musculus C57BL/6
Protein: C57BL/6 mice [Mus musculus, Mus musculus C57BL/6]
Natural substrates and products: L-dopachrome -> 5,6-dihydroxyindole-2-carboxylate (Dct isomerizes the intermediate dopachrome to 5,6-dihydroxyindole-2-carboxylic acid, DHICA, and influences the proportion of DHICA monomer incorporated into the 5,6-dihydroxyindole, DHI, polymer in eumelanin; product: DHICA monomers are required to incorporate into the DHI polymer backbone of eumelanin. DHICA exhibits a potent hydroxyl radical-scavenging activity when bound to melanin, while DHI-melanin does not) [Mus musculus, Mus musculus C57BL/6]
Substrates and products: L-dopachrome -> 5,6-dihydroxyindole-2-carboxylate [Mus musculus, Mus musculus C57BL/6]
Function: malfunction (Dct inactivation elevates the level of ROS, increases the numbers of sunburn cells and apoptotic cells, and decreases the amount of eumelanin in the epidermis upon exposure to chronic UVA radiation) [Mus musculus]; physiological function (Dct is a critical enzyme in the melanogenesis pathway. It is involved in regulation of DHICA-mediated antioxidation and protection of the skin against UVA radiation) [Mus musculus]
Source tissue: cell culture (preparation of single-cell suspensions of the tail skin) [Mus musculus]; epidermis [Mus musculus]; skin [Mus musculus]
Cloning: Dct genotyping [Mus musculus]
Names used: DCT [Mus musculus]; dopachrome tautomerase [Mus musculus]

Deng, W.; Tan, Y.; Wang, X.; Xi, D.; He, Y.; Yang, S.; Mao, H.; Gao, S. Molecular cloning, sequence characteristics, and polymorphism analyses of the tyrosinase-related protein 2 /DOPAchrome tautomerase gene of black-boned sheep (Ovis aries) (2009), Genome, 52, 1001-1011.
Organisms: Ovis aries
Protein: black-boned sheep
Cloning: DNA and amino acid sequence determination of the tyrosinase-related protein2/DOPAchrome tautomerase gene, polymorphism analysis, overview
Names used: dopachrome tautomerase

Spens, E.; Haeggstroem, L. Proliferation of NS0 cells in protein-free medium: the role of cell-derived proteins, known growth factors and cellular receptors (2009), J. Biotechnol., 141, 123-129.
Organisms: Mus musculus
Function: physiological function (the enzyme is produced by NS0 cells as a factor to support proliferation, it is probably involved in autocrine regulation of proliferation, mechanism, overview)
Source tissue: cell culture; NS0 cell
Names used: D-dopachrome tautomerase

Fingerle-Rowson, G.; Kaleswarapu, D.R.; Schlander, C.; Kabgani, N.; Brocks, T.; Reinart, N.; Busch, R.; Schuetz, A.; Lue, H.; Du, X.; Liu, A.; Xiong, H.; Chen, Y.; Nemajerova, A.; Hallek, M.; Bernhagen, J.; Leng, L.; Bucala, R. A tautomerase-null macrophage migration-inhibitory factor (MIF) gene knock-in mouse model reveals that protein interactions and not enzymatic activity mediate MIF-dependent growth regulation (2009), Mol. Cell. Biol., 29, 1922-1932.
Organisms: Mus musculus
Protein: gene mif
Function: physiological function (MIF is an upstream regulator of innate immunity and a potential molecular link between inflammation and cancer, functional role of the MIF tautomerase activity in vivo, overview. MIF's intrinsic tautomerase activity is dispensable for this cytokine's growth-regulatory properties and support a role for the N-terminal region in protein-protein interactions)
Source tissue: liver; macrophage
Variants: P1G (generation of knockout mice in which the endogenous mif gene is replaced by one encoding a tautomerase-null, Pro1-Gly1 MIF protein, i.e. P1G-MIF, which is P1G-MIF is catalytically completely inactive, but maintains significant, albeit reduced, binding to its cell surface receptor CD74 and to the intracellular binding protein JAB1/CSN5. Mutant mice show a phenotype in assays of growth control and tumor induction that is intermediate between those of the wild type mif+/+ and complete MIF deficiency mif-/-, overview. Reduced development of benzo[alpha]pyrene-induced skin tumors in mif-deficient mice)
Cloning: gene mif
Names used: D-dopachrome tautomerase; macrophage migration-inhibitory factor; MIF

Vavricka, C.J.; Ray, K.W.; Christensen, B.M.; Li, J. Purification and N-glycosylation analysis of melanoma antigen dopachrome tautomerase (2010), Protein J., 29, 204-212.
Organisms: Homo sapiens
Natural substrates and products: L-dopachrome -> 5,6-dihydroxyindole-2-carboxylate; DCT interacts with melanin
Substrates and products: structure-function relationship, overview
Function: physiological function (DCT plays a critical role in lowering the oxidative stress resulting from melanogenesis)
Localisation: membrane (DCT has a hydrophobic transmembrane anchor)
Source tissue: melanoma cell (levels of DCT are elevated in melanoma cell lines that are especially resistant to chemotherapy and radiation)
Post-translational modification: glycoprotein (Analysis of DCT tryptic peptides by MALDI-TOF/TOF determines N-glycosylation as a primary post-translational modification)
Subunits: structure-function relationship, overview
Cloning: expression of the truncated enzyme lacking its carboxy-terminal transmembrane region in Spodoptera frugiperda Sf9 insect cell using a viral transfer vector
Purification: recombinant enzymne from Sf9 insect cells by ammonium sulfate fractionation, hydroxyapatite and anion exchange chromatography, and gel filtration
Application: medicine (DCT is processed as a melanoma antigen and is a potential target for immunotherapy)
Names used: DCT; dopachrome tautomerase

Bam, M.; Bagchi, T. Absence of tyrosinase-related protein-2/dopachrome tautomerase transcripts in PBMCs from vitiligo patients (2009), Scand. J. Immunol., 69, 366-373.
Organisms: Homo sapiens
Source tissue: mononuclear cell (peripheral blood mononuclear cells, expression in wild-type but no enzyme expression in vitiligo patients, overview); SK-MEL-28 cell (a human melanotic melanoma cell line)
Cloning: genotyping of healthy and autoimmune vitiligo individuals, overview
Names used: dopachrome tautomerase

Panzella, L.; Napolitano, A.; Dischia, M. Is DHICA the key to dopachrome tautomerase and melanocyte functions? (2011), Pigment Cell Melanoma Res., 24, 248-249.
Organisms: Mus musculus
Natural substrates and products: L-dopachrome -> 5,6-dihydroxyindole-2-carboxylate
Function: malfunction (Dct inactivation in knockout mice exposed to UVA radiation elevates the level of reactive oxygen species, increases the number of sunburn cells and apoptotic cells and decreases the amount of eumelanin in the epidermis); physiological function (Dct plays a role in the regulation of eumelanin antioxidant properties)
Source tissue: melanocyte
Names used: DCT; dopachrome tautomerase

BRENDA reference 727347
Organisms: Homo sapiens
Protein: MIF (P14174)
Natural substrates and products: L-dopachrome -> 5,6-dihydroxyindole-2-carboxylate
Function: malfunction (a tautomerase-null protein shows reduced binding affinity to the receptors CD74 and CXCR2, and an impaired ability to induce ERK1/2 MAP kinase activation. Cells expressing the tautomerase-null protein show reduced proliferative capacity, and enzyme-deficient mice show a reduced development in benzo[a]pyrene-induced skin tumors.); physiological function (the enzyme inhibits the migration of macrophages. The enzyme activates the MAP kinase cascade, modulates cell migration, and counter-acts the immunosuppressive effects of glucocorticoids. For many cell types, the enzyme also acts as an important survival or anti-apoptotic factor. the enzyme is essential for the production of pro-inflammatory mediators such as tissue necrosis factor alpha, interleukin-1beta, prostaglandin E2 and nitric oxide by macrophages. The enzyme is necessary for maximal c-jun-N-terminal kinase-dependent AP-1 transactivation and subsequent CXCL8 and VEGF transcription in human lung adenocarcinoma cells)
Expression: up-regulated (the enzyme is induced by low levels of glucocorticoids in vitro and in vivo)
Localisation: cytoplasm
Source tissue: B cell; dendritic cell; eosinophil; heart; intestine; kidney; liver; macrophage; neutrophil; serum; skin; spleen; T cell
Variants: P1G (inactive)
Names used: macrophage inhibitory factor; MIF

Ishimoto, K.; Iwata, T.; Taniguchi, H.; Mizusawa, N.; Tanaka, E.; Yoshimoto, K. D-dopachrome tautomerase promotes IL-6 expression and inhibits adipogenesis in preadipocytes (2012), Cytokine, 60, 772-777.
Organisms: Homo sapiens
Natural substrates and products: L-dopachrome -> 5,6-dihydroxyindole-2-carboxylate
Substrates and products: L-dopachrome methyl ester -> ?
Function: physiological function (mRNA expression matrix-metalloproteinase (MMP)-1 and MMP-3 are induced by the enzyme in SGB preadipocyte cell line)
Source tissue: preadipocyte
Names used: Macrophage migration inhibitory factor; MIF